SynGO synapse annotation of Stx12
Organism: Rattus norvegicus
Type: Gene Ontology causal activity model
Rationale: Fig. 5: In this study, Rizzoli et al show, using an in-vitro fusion assay, that the ATP-dependent fusion between neuronal endocytic vesicles and PC12-derived acceptor membranes is inhibited by recombinant endosomal proteins, such as syntaxin 6, syntaxin 13 and VAMP4. To further prove the specific involvement of endosomal SNAREs in the fusion reaction, the authors incubate neuronal and PC12 organelles with bacterial toxins (botulinum C1 and tetanus toxin), which cleave exocytotic SNAREs (synaptobrevin 2 and syntaxin 1, verified by Western blotting), but do not inhibit the reaction. Thus, the results suggest that syntaxin 6, syntaxin 13 and vamp4 are the endosomal SNAREs required for the fusion of SVs to early endosomes.. Experimental description: Neuronal organelles used int he study were prepared fro rat brains, as stated in M&M: Synaptic vesicles were prepared as described (21). Synaptosomes were prepared from adult rats by discontinuous Ficoll gradient centrifugation (44). -Species origin of syntaxin-13 is rat (traced back to PMID:11101518): "Rat syntaxin 12/13 was amplified using primers (gctctagatgtcctacggtcccttagac and gcggtacctcacttagaagcaacccagataac)"

Annotated activities:
1. activity of Stx12 [cell fractionation, cell-based assay, genetically encoded fluorescent electrophysiology assay, microscopy, over expression analysis: PMID 17004320]
   part of: synaptic vesicle to endosome fusion (occurs in brain) [PMID 17004320]

Gene products: Stx12